ATXN3 (ataxin 3)
Homo sapiens, PhosphoSitePlus regulatory sites

Protein type: DEUBIQUITINASE; DNA repair, damage; EC 3.4.19.12; Protease; Transcription regulation; Ubiquitin-specific protease
UniProt: P54252

Modified sites with a known effect (9):
- K8 ubiquitylation: MESIFHEkQEGSLCA | function: protein stabilization; ubiquitination | PMID 37273907
- S12 phosphorylation: FHEKQEGsLCAQHCL | domain Josephin | function: enzymatic activity, inhibited | note: phosphorylation protects against toxicity of pathogenic pathways mediated by polyglutamine-expanded ataxin-3 | PMID 26880203
- K85 ubiquitylation: QVISNALkVWGLELI | function: protein stabilization; ubiquitination | note: K85 regulates the binding to K48-linked polyubiquitin chains | PMID 37273907
- K117 ubiquitylation: RSFICNYkEHWFTVR | domain Josephin | function: ubiquitination; enzymatic activity, induced | note: enhances the toxicity and aggregation of pathogenic Atxn3 when mutated (K117R).; induces deubiquitinase activity of the enzyme | PMID 25988170; 37398109
- K166 sumoylation: GYSIFVVkGDLPDCE | domain Josephin | function: protein stabilization | process: apoptosis, induced | PMID 23382880
- S236 phosphorylation: LQRALALsRQEIDME | domain UIM | function: activity, induced; intracellular localization | process: transcription, altered | PMID 19542537
- S256 phosphorylation: LRRAIQLsMQGSSRN | domain UIM | function: molecular association, regulation | note: ; phosphorylation of this site prevents protein aggregation;  excessive aggregation of mutant S256A is inhibited by Hsp70 | PMID 17434145
- S335 phosphorylation: SDLGDAMsEEDMLQA | domain UIM | function: activity, induced; protein stabilization; intracellular localization | process: transcription, altered | PMID 19542537
- S347 phosphorylation: LQAAVTMsLETVRND | domain UIM | function: activity, induced; protein stabilization; intracellular localization | process: transcription, altered | PMID 19542537
